# Up-regulator of cell proliferation (gene URGCP, UniProt Q8TCY9, HMDBP12781); also called HBV X protein up-regulated gene 4 protein, HBxAg up-regulated gene 4 protein

Organism: Homo sapiens
Specific function: May be involved in cell cycle progression through the regulation of cyclin D1 expression. May participate in the development of hepatocellular carcinoma (HCC) by promoting hepatocellular growth and survival. May play an important role in development of gastric cancer.

## Associated metabolites
Cyclin D1

## Gene Ontology
Biological process: cell cycle
Cellular component: cytosol; nucleus
Molecular function: GTP binding

## References
PMID 14702039, PMID 15489334, PMID 17974005, PMID 12853948, PMID 10819331, PMID 23186163, PMID 12082552, PMID 17217616